Pathway: methanogenesis from CO(2)
Organism: Methanospirillum hungatei JF-1 (strain ATCC 27890 / DSM 864 / NBRC 100397 / JF-1)

Class: One-carbon metabolism

Sub-pathway: 5,10-methenyl-5,6,7,8-tetrahydromethanopterin from CO(2)
Step 3 of 3: Methenyltetrahydromethanopterin cyclohydrolase, gene mch (Mhun_0444), UniProt Q2FR24, EC 3.5.4.27
  5,10-methenyl-5,6,7,8-tetrahydromethanopterin + H2O = N(5)-formyl-5,6,7,8-tetrahydromethanopterin + H(+) [RHEA:19053]
  Location: Cytoplasm
  Function: Catalyzes the reversible interconversion of 5-formyl-H(4)MPT to methenyl-H(4)MPT(+).
  Evidence for the pathway: by sequence model

Sub-pathway: 5,10-methylene-5,6,7,8-tetrahydromethanopterin from 5,10-methenyl-5,6,7,8-tetrahydromethanopterin (coenzyme F420 route)
Step 1 of 1: F420-dependent methylenetetrahydromethanopterin dehydrogenase, gene mtd (Mhun_2255), UniProt Q2FU89, EC 1.5.98.1
  5,10-methylenetetrahydromethanopterin + oxidized coenzyme F420-(gamma-L-Glu)(n) + 2 H(+) = 5,10-methenyl-5,6,7,8-tetrahydromethanopterin + reduced coenzyme F420-(gamma-L-Glu)(n) [RHEA:16721]
  Function: Catalyzes the reversible reduction of methenyl-H(4)MPT(+) to methylene-H(4)MPT.
  Evidence for the pathway: by sequence model

Sub-pathway: methyl-coenzyme M from 5,10-methylene-5,6,7,8-tetrahydromethanopterin
Step 2 of 2: Tetrahydromethanopterin S-methyltransferase subunit A, gene mtrA (Mhun_2172), UniProt Q2FRN2, EC 7.2.1.4
  5-methyl-5,6,7,8-tetrahydromethanopterin + coenzyme M + 2 Na(+)(in) = 5,6,7,8-tetrahydromethanopterin + methyl-coenzyme M + 2 Na(+)(out) [RHEA:53492]
  Cofactors: 5-hydroxybenzimidazolylcob(I)amide
  Location: Cell membrane; Single-pass membrane protein
  Evidence for the pathway: by sequence model
